# Protein arginine N-methyltransferase 8 (gene PRMT8, UniProt Q9NR22, HMDBP13355); also called Heterogeneous nuclear ribonucleoprotein methyltransferase-like protein 4

Organism: Homo sapiens
EC: 2.1.1.319
Specific function: S-adenosyl-L-methionine-dependent and membrane-associated arginine methyltransferase that can both catalyze the formation of omega-N monomethylarginine (MMA) and asymmetrical dimethylarginine (aDMA) in proteins such as NIFK, myelin basic protein, histone H4, H2A and H2A/H2B dimer (PubMed:16051612, PubMed:17925405, PubMed:26876602, PubMed:26529540). Able to mono- and dimethylate EWS protein; however its precise role toward EWS remains unclear as it still interacts with fully methylated EWS (PubMed:18320585).

## Associated metabolites
Dimethylarginine

## Gene Ontology
Biological process: histone methylation; peptidyl-arginine methylation; peptidyl-arginine methylation, to asymmetrical-dimethyl arginine; protein homooligomerization; regulation of protein binding; protein methylation
Cellular component: anchored component of the cytoplasmic side of the plasma membrane; plasma membrane
Molecular function: histone-arginine N-methyltransferase activity; S-adenosyl-L-methionine binding; identical protein binding; protein homodimerization activity; S-adenosylmethionine-dependent methyltransferase activity; protein-arginine omega-N monomethyltransferase activity; enzyme binding; protein-arginine omega-N asymmetric methyltransferase activity

## References
PMID 14702039, PMID 15489334, PMID 16541075, PMID 17925405, PMID 18320585, PMID 16051612, PMID 26876602, PMID 26529540